MNXR177291: RXN-8717.c

Reaction: beta-D-glucose + 1,2,3,6-tetrakis-O-galloyl-beta-D-glucose = 1,2,6-tris-O-galloyl-beta-D-glucose + 1-O-galloyl-beta-D-glucose
Mass and charge balanced.
EC numbers: 2.3.1.-

The same reaction in each source database:
- ModelSEED rxn25102 (RXN-8717.c): beta-Glucogallin + 1-O,2-O,6-O-Trigalloyl-beta-D-glucose = beta-D-Glucose + 1,2,3,6-Tetrakis-O-galloyl-beta-D-glucose
